Caption: Model of hexokinase-dependent glucose pathways in C. zofingiensis. Hexokinase (CzHXK) catalyzes the phosphorylation of glucose (Glc) to glucose-6-phosphate (G6P) in the first step of glycolysis. G6P can be used in a variety of downstream processes, including glycolysis, starch and cell wall biosynthesis, and the pentose phosphate pathway. There are two possible mechanisms for CzHXK1-dependent glucose responses: (1) glucose-bound CzHXK1 initiates a signaling cascade with unknown intermediaries to regulate gene expression and (2) metabolic intermediates or derivatives of the glycolytic pathway are required to induce the glucose phenotype. These pathways may also work in tandem for glucose signaling and glucose responses. CzHXK-derived G6P feeds into glycolysis and fatty acid biosynthesis, resulting in the accumulation of TAGs and cytoplasmic lipid droplets
Paper: Hexokinase is necessary for glucose-mediated photosynthesis repression and lipid accumulation in a green alga. Melissa S. Roth, et al. Commun Biol. 2019;2:347. PMC6753101, F6
Pathway figure: Model of hexokinase-dependent glucose pathways in C
